trimellitic anhydride
Rattus norvegicus, Comparative Toxicogenomics Database, MeSH C015559

Trimellitic anhydride results in increased expression of mRNA:
- Aoc1, Ccl7, Cd40, Cxcl10, Cxcl11, Cxcl9, Gbp2, Gzmb, Ifi27l2a, Irf1, Irf7, Irgm, Isg15, Oasl, Psmb10, Psmb8, Psmb9, Rab20, Runx3, Selp, Stat2, Tap1, Tap2, Trex1, Ubd, Upp1 (PMID 21893156)

Trimellitic anhydride results in decreased expression of mRNA:
- Fmo2, Gulp1, Sod3 (PMID 21893156)
